EC 1.1.3.10: pyranose oxidase (BRENDA) (part 4 of 10)
Reaction: D-glucose + O2 = 2-dehydro-D-glucose + H2O2

KM (continued):
- 0.33 mM for ferricenium hexafluorophosphate (substrate ferricenium hexafluorophosphate (constant D-glucose concentration, 20 mM), activity determined spectrophotometrically at 420 nm by measuring formation of H2O2 with a horse-radish peroxidase-coupled assay using 2,2'-azinobis(3-ethylbenzthiazolinesulfonic acid) as the chromogen, 30°C, pH 6.5); Phanerodontia chrysosporium [Pisanelli 2009]
- 0.35 mM for D-glucose (recombinant protein with a hexa-histidine tag, 0.1 M ethanolamine buffer at pH 10.5); Trametes ochracea [Tasca 2007]
- 0.35 mM for ferrocenium hexafluorophosphate (mutant enzyme F454N, using D-glucose as cosubstrate, in 50 mM KH2PO4 buffer (pH 6.5), at 30°C); Trametes ochracea [Spadiut 2010a]
- 0.35 mM for methyl-1,4-benzoquinone (at pH 4.5 and 30°C); Trametes ochracea [Leitner 2001]
- 0.35 mM for methyl-1,4-benzoquinone (pH 4.5, substrate: D-glucose); Trametes ochracea [Leitner 2001]
- 0.37 mM for 1,4-benzoquinone (V546C/E542K mutant, substrate 1,4-benzoquinone (constant D-glucose concentration, 100 mM), activity determined spectrophotometrically at 420 nm by measuring formation of H2O2 with a horse-radish peroxidase-coupled assay using 2,2'-azinobis(3-ethylbenzthiazolinesulfonic acid) as the chromogen, 30°C, pH 6.5); Trametes ochracea [Spadiut 2009c]
- 0.38 mM for ferrocenium hexafluorophosphate (mutant enzyme H450Q, using D-glucose as cosubstrate, in 50 mM KH2PO4 buffer (pH 6.5), at 30°C); Trametes ochracea [Spadiut 2010a]
- 0.39 mM for 2,6-dichloroindophenol (pH 6.5, 30°C, recombinant enzyme); Aspergillus nidulans [Pisanelli 2012]
- 0.394 mM for D-glucose (T169S, mutant, substrate D-glucose, 2,2'-azinobis(3-ethylbenzthiazoline-6-sulfonic acid)-peroxidase assay); Trametes ochracea [Salaheddin 2009]
- 0.4 mM for 2,6-dimethyl-1,4-benzoquinone (pH 6.5, 30°C, recombinant enzyme); Aspergillus nidulans [Pisanelli 2012]
- 0.4 mM for D-galactose (V546C/T169G mutant, substrate D-galactose (constant O2 concentration), activity determined spectrophotometrically at 420 nm by measuring formation of H2O2 with a horse-radish peroxidase-coupled assay using 2,2'-azinobis(3-ethylbenzthiazolinesulfonic acid) as the chromogen, 30°C, pH 6.5); Trametes ochracea [Spadiut 2009c]
- 0.4 mM for D-galactose (mutant enzyme T196G/V546C, pH and temperature not specified in the publication); Trametes ochracea [Tan 2014]
- 0.4 mM for D-glucose (mutant enzyme L547R, with O2 as electron acceptor, at pH 6.5 and 30°C); Trametes ochracea [Brugger 2014]
- 0.4 mM for D-glucose (pH 7.3, 22°C, mutant enzyme K312E with a C-terminal His6-tag); Phlebiopsis gigantea [Bastian 2005]
- 0.4 mM for D-glucose (wild-type, mutant, 30°C, substrate D-glucose (1,4-benzoquinone saturated), pH 6.5, standard 2,2'-azinobis(3-ethylbenzthiazolinesulfonic acid) assay); Trametes ochracea [Spadiut 2009a]
- 0.4 mM for ferrocenium hexafluorophosphate (wild type enzyme, using D-glucose as cosubstrate, in 50 mM KH2PO4 buffer (pH 6.5), at 30°C); Trametes ochracea [Spadiut 2010a]
- 0.4 mM for methyl-1,4-benzoquinone (at pH 6.5 and 30°C); Trametes ochracea [Leitner 2001]
- 0.4 mM for methyl-1,4-benzoquinone (pH 6.5, substrate: D-glucose); Trametes ochracea [Leitner 2001]
- 0.4 mM for O2 (mutant enzyme T169A, using D-galactose as cosubstrate,in 50 mM sodium phosphate (pH 7.0), at 25°C); Trametes ochracea [Pitsawong 2010]
- 0.408 mM for ferricenium ion (L537W/E542K mutant, substrate ferricenium ion (D-glucose concentration constant, 100 mM), standard chromogenic ABTS assay (azino-bis-(3-ethylbenzthiazolin-6-sulfonic acid), horse-radish peroxidase, measuring absorbtion at 420 nm), pH 6.5, 30°C); Trametes ochracea [Spadiut 2009b]
- 0.408 mM for ferricenium ion (mutant enzyme L537W/E542K, at pH 6.5 and 30°C); Trametes ochracea [Spadiut 2009b]
- 0.419 mM for D-glucose (L537W/E542R mutant, substrate D-glucose (O2 concentration constant), standard chromogenic ABTS assay (azino-bis-(3-ethylbenzthiazolin-6-sulfonic acid), horse-radish peroxidase, measuring absorbtion at 420 nm), pH 6.5, 30°C); Trametes ochracea [Spadiut 2009b]
- 0.42 mM for 2-methoxy-1,4-benzoquinone (pH 6.5, 30°C, recombinant enzyme); Aspergillus nidulans [Pisanelli 2012]
- 0.432 mM for D-glucose (L537W/E542K mutant, substrate D-glucose (O2 concentration constant), standard chromogenic ABTS assay (azino-bis-(3-ethylbenzthiazolin-6-sulfonic acid), horse-radish peroxidase, measuring absorbtion at 420 nm), pH 6.5, 30°C); Trametes ochracea [Spadiut 2009b]
- 0.44 mM for D-glucose (V546C/T169G mutant, substrate D-glucose (constant O2 concentration), activity determined spectrophotometrically at 420 nm by measuring formation of H2O2 with a horse-radish peroxidase-coupled assay using 2,2'-azinobis(3-ethylbenzthiazolinesulfonic acid) as the chromogen, 30°C, pH 6.5); Trametes ochracea [Spadiut 2009c]
- 0.44 mM for D-glucose (mutant enzyme T196G/V546C, pH and temperature not specified in the publication); Trametes ochracea [Tan 2014]
- 0.441 mM for D-glucose (L537G/E542R mutant, substrate D-glucose (O2 concentration constant), standard chromogenic ABTS assay (azino-bis-(3-ethylbenzthiazolin-6-sulfonic acid), horse-radish peroxidase, measuring absorbtion at 420 nm), pH 6.5, 30°C); Trametes ochracea [Spadiut 2009b]
- 0.46 mM for O2 (pH and temperature not specified in the publication); Trametes ochracea [Decamps 2012]
- 0.48 mM for 2-chloro-1,4-benzoquinone (pH 6.5, 30°C, recombinant enzyme); Aspergillus nidulans [Pisanelli 2012]
- 0.487 mM for D-glucose (L537G/E542K mutant, substrate D-glucose (O2 concentration constant), standard chromogenic ABTS assay (azino-bis-(3-ethylbenzthiazolin-6-sulfonic acid), horse-radish peroxidase, measuring absorbtion at 420 nm), pH 6.5, 30°C); Trametes ochracea [Spadiut 2009b]
- 0.489 mM for D-glucose (E542R mutant, substrate D-glucose (O2 concentration constant), standard chromogenic ABTS assay (azino-bis-(3-ethylbenzthiazolin-6-sulfonic acid), horse-radish peroxidase, measuring absorbtion at 420 nm), pH 6.5, 30°C); Trametes ochracea [Spadiut 2009b]
- 0.49 mM for D-glucose (V546C/T169G/L537W mutant, substrate D-glucose (constant O2 concentration), activity determined spectrophotometrically at 420 nm by measuring formation of H2O2 with a horse-radish peroxidase-coupled assay using 2,2'-azinobis(3-ethylbenzthiazolinesulfonic acid) as the chromogen, 30°C, pH 6.5); Trametes ochracea [Spadiut 2009c]
- 0.5 mM for D-glucose (mutant T166A/E539K, pH 6.5, 30°C); Trametes sp. [Li 2018]
- 0.5 mM for ferricenium hexafluorophosphate (V546C/T169G mutant, substrate ferricenium hexafluorophosphate (constant D-glucose concentration, 100 mM), activity determined spectrophotometrically at 420 nm by measuring formation of H2O2 with a horse-radish peroxidase-coupled assay using 2,2'-azinobis(3-ethylbenzthiazolinesulfonic acid) as the chromogen, 30°C, pH 6.5); Trametes ochracea [Spadiut 2009c]
- 0.5 mM for ferricenium hexafluorophosphate (mutant enzyme V546C/T169G, at pH 6.5 and 30°C); Trametes ochracea [Spadiut 2009c]
- 0.5 mM for O2 (pH 8.5, substrate oxygen limited (D-glucose excess), measuring oxygen consumption (computer-interfaced Oxy-32 oxygen-monitoring system), 30°C); Trametes ochracea [Rungsrisuriyachai 2009]
- 0.51 mM for 2-methyl-1,4-benzoquinone (substrate 2-methyl-1,4-benzoquinone (constant D-glucose concentration, 20 mM), activity determined spectrophotometrically at 420 nm by measuring formation of H2O2 with a horse-radish peroxidase-coupled assay using 2,2'-azinobis(3-ethylbenzthiazolinesulfonic acid) as the chromogen, 30°C, pH 6.5); Phanerodontia chrysosporium [Pisanelli 2009]
- 0.521 mM for D-glucose (E542K mutant, substrate D-glucose (O2 concentration constant), standard chromogenic ABTS assay (azino-bis-(3-ethylbenzthiazolin-6-sulfonic acid), horse-radish peroxidase, measuring absorbtion at 420 nm), pH 6.5, 30°C); Trametes ochracea [Spadiut 2009b]
- 0.521 mM for D-glucose (mutant enzyme E542K, in 50 mM phosphate buffer (pH 6.5) at 60°C); Trametes ochracea [Spadiut 2010b]
- 0.527 mM for D-glucose (N593R, mutant, substrate D-glucose, 2,2'-azinobis(3-ethylbenzthiazoline-6-sulfonic acid)-peroxidase assay); Trametes ochracea [Salaheddin 2009]
- 0.56 mM for D-glucose (mutant enzyme Q448H, with ferrocenium ion as electron acceptor, at pH 6.5 and 30°C); Trametes ochracea [Brugger 2014]
- 0.57 mM for beta-D-glucose; Trametes versicolor [Taguchi 1985]
- 0.58 mM for D-glucose (immobilized enzyme, pH 6.5, 25°C); Phanerodontia chrysosporium [Olsson 1991]
- 0.6 mM for D-glucose (mutant K312E/E539K, pH 6.5, 30°C); Trametes sp. [Li 2018]
- 0.6 mM for D-glucose (pH 7.3, 22°C, mutant enzyme E540K); Phlebiopsis gigantea [Bastian 2005]
- 0.6 mM for D-glucose (pH 7.3, 22°C, mutant enzyme E540K with a C-terminal His6-tag); Phlebiopsis gigantea [Bastian 2005]
- 0.61 mM for D-glucose (pH 6.5, 30°C); Trametes ochracea [Hallberg 2004]
- 0.64 mM for D-glucose (T169G/E542K/V546C, mutant, 30°C, substrate D-glucose (O2 saturated), pH 6.5, standard 2,2'-azinobis(3-ethylbenzthiazolinesulfonic acid) assay); Trametes ochracea [Spadiut 2009a]
- 0.64 mM for tetrafluoro-1,4-benzoquinone (substrate tetrafluoro-1,4-benzoquinone (constant D-glucose concentration, 20 mM), activity determined spectrophotometrically at 420 nm by measuring formation of H2O2 with a horse-radish peroxidase-coupled assay using 2,2'-azinobis(3-ethylbenzthiazolinesulfonic acid) as the chromogen, 30°C, pH 6.5); Phanerodontia chrysosporium [Pisanelli 2009]
- 0.65 mM for oxygen (in the presence of glucose); Phlebiopsis gigantea [Danneel 1993]
- 0.658 mM for D-glucose (V546P/T169G, mutant, substrate D-glucose, 2,2'-azinobis(3-ethylbenzthiazoline-6-sulfonic acid)-peroxidase assay); Trametes ochracea [Salaheddin 2009]
- 0.67 mM for ferricenium hexafluorophosphate (pH 8.0, 30°C, recombinant enzyme); Aspergillus nidulans [Pisanelli 2012]
- 0.69 mM for D-glucose (mutant enzyme T169G, pH and temperature not specified in the publication); Trametes ochracea [Tan 2014]
- 0.691 mM for D-glucose (T169G, mutant, substrate D-glucose, 2,2'-azinobis(3-ethylbenzthiazoline-6-sulfonic acid)-peroxidase assay); Trametes ochracea [Salaheddin 2009]
- 0.698 mM for D-glucose (wild-type, substrate D-glucose, 2,2'-azinobis(3-ethylbenzthiazoline-6-sulfonic acid)-peroxidase assay); Trametes ochracea [Salaheddin 2009]
- 0.7 mM for D-glucose (mutant E359K, pH 6.5, 30°C); Trametes sp. [Li 2018]
- 0.71 mM for D-cellobiose (100 mM ethanolamine buffer, pH 10.5); Trametes ochracea [Tasca 2007]
- 0.712 mM for D-glucose (mutant enzyme F454A, at pH 6.5 and 30°C); Trametes ochracea [Halada 2016]
- 0.72 mM for D-glucose (mutant enzyme L545C, with 2,6-dichlorophenolindophenol as electron acceptor, at pH 6.5 and 30°C); Trametes ochracea [Brugger 2014]
- 0.74 mM for D-glucose; Trametes ochracea, Phlebiopsis gigantea [Leitner 2001, Bannwarth 2006]
- 0.74 mM for D-glucose (at pH 6.5 and 25°C); Irpex lacteus [Ai 2014]
- 0.749 mM for D-glucose (L537W mutant, substrate D-glucose (O2 concentration constant), standard chromogenic ABTS assay (azino-bis-(3-ethylbenzthiazolin-6-sulfonic acid), horse-radish peroxidase, measuring absorbtion at 420 nm), pH 6.5, 30°C); Trametes ochracea [Spadiut 2009b]
- 0.76 mM for D-glucose (wild type enzyme, using O2 as cosubstrate, in 50 mM KH2PO4 buffer (pH 6.5), at 30°C); Trametes ochracea [Spadiut 2010a]
- 0.76 mM for D-glucose (wild-type, mutant, 30°C, substrate D-glucose (O2 saturated), pH 6.5, standard 2,2'-azinobis(3-ethylbenzthiazolinesulfonic acid) assay); Trametes ochracea [Spadiut 2009a]
- 0.77 mM for D-glucose (mutant enzyme H450G/E542K/V546C, in 50 mM phosphate buffer (pH 6.5) at 60°C); Trametes ochracea [Spadiut 2010b]
- 0.773 mM for D-glucose (R472G, mutant, substrate D-glucose, 2,2'-azinobis(3-ethylbenzthiazoline-6-sulfonic acid)-peroxidase assay); Trametes ochracea [Salaheddin 2009]
- 0.78 mM for D-glucose (wild-type, mutant, 50°C, substrate D-glucose (1,4-benzoquinone saturated), pH 6.5, standard 2,2'-azinobis(3-ethylbenzthiazolinesulfonic acid) assay); Trametes ochracea [Spadiut 2009a]
- 0.79 mM for glucose (immobilized enzyme, O2 used as electron acceptor, determined in cuvette assay, pH 5.0); Trametes ochracea [Sukyai 2008]
- 0.8 mM for D-glucose (mutant K312E, pH 6.5, 30°C); Trametes sp. [Li 2018]
- 0.8 mM for D-glucose (pH 7.3, 22°C, recombinant wild-type enzyme); Phlebiopsis gigantea [Bastian 2005]
- 0.8-11 mM for D-glucose (H548I, mutant, substrate D-glucose, 2,2'-azinobis(3-ethylbenzthiazoline-6-sulfonic acid)-peroxidase assay); Trametes ochracea [Salaheddin 2009]
- 0.81 mM for D-glucose (mutant enzyme N593C, with 1 ferrocenium ion as electron acceptor, at pH 6.5 and 30°C); Trametes ochracea [Brugger 2014]
- 0.82 mM for D-glucose (oxygen concentration 0.25 mM); Phanerodontia chrysosporium [Artolozaga 1997]
- 0.83 mM for 2,6-dimethyl-1,4-benzoquinone (pH 4.5, substrate: D-glucose); Trametes ochracea [Leitner 2001]
- 0.83 mM for D-glucose; Trametes versicolor [Machida 1984]
- 0.84 mM for D-glucose (substrate D-glucose (constant O2 concentration), activity determined spectrophotometrically at 420 nm by measuring formation of H2O2 with a horse-radish peroxidase-coupled assay using 2,2'-azinobis(3-ethylbenzthiazolinesulfonic acid) as the chromogen, 30°C, pH 6.5); Phanerodontia chrysosporium [Pisanelli 2009]
- 0.85 mM for glucose (soluble enzyme, O2 used as electron acceptor, determined in cuvette assay, pH 5.0); Trametes ochracea [Sukyai 2008]
- 0.851 mM for D-glucose (L537G mutant, substrate D-glucose (O2 concentration constant), standard chromogenic ABTS assay (azino-bis-(3-ethylbenzthiazolin-6-sulfonic acid), horse-radish peroxidase, measuring absorbtion at 420 nm), pH 6.5, 30°C); Trametes ochracea [Spadiut 2009b]
- 0.851 mM for D-glucose (wild type enzyme, at pH 6.5 and 30°C); Trametes ochracea [Halada 2016]
- 0.86 mM for D-galactose (V546C/T169G/L537W mutant, substrate D-galactose (constant O2 concentration), activity determined spectrophotometrically at 420 nm by measuring formation of H2O2 with a horse-radish peroxidase-coupled assay using 2,2'-azinobis(3-ethylbenzthiazolinesulfonic acid) as the chromogen, 30°C, pH 6.5); Trametes ochracea [Spadiut 2009c]
- 0.88 mM for D-glucose (H548R, mutant, substrate D-glucose, 2,2'-azinobis(3-ethylbenzthiazoline-6-sulfonic acid)-peroxidase assay); Trametes ochracea [Salaheddin 2009]
- 0.886 mM for D-glucose (R472L, mutant, substrate D-glucose, 2,2'-azinobis(3-ethylbenzthiazoline-6-sulfonic acid)-peroxidase assay); Trametes ochracea [Salaheddin 2009]
- 0.9 mM for D-glucose (mutant enzyme T169G, in 50 mM sodium phosphate (pH 7.0), at 4°C); Trametes ochracea [Pitsawong 2010]
- 0.9 mM for O2 (pH 6.5, substrate D-glucose limited (oxygen excess), measuring oxygen consumption (computer-interfaced Oxy-32 oxygen-monitoring system), 30°C); Trametes ochracea [Rungsrisuriyachai 2009]
- 0.93 mM for D-glucose (native enzyme, pH 6.5, 25°C); Phanerodontia chrysosporium [Olsson 1991]
- 0.939 mM for D-glucose (wild type enzyme, pH and temperature not specified in the publication); Trametes ochracea [Tan 2014]
- 0.939 mM for D-glucose (wild-type, substrate D-glucose (O2 concentration constant), standard chromogenic ABTS assay (azino-bis-(3-ethylbenzthiazolin-6-sulfonic acid), horse-radish peroxidase, measuring absorbtion at 420 nm), pH 6.5, 30°C); Trametes ochracea [Spadiut 2009b]
- 0.948 mM for D-glucose (wild type enzyme F454Y, at pH 6.5 and 30°C); Trametes ochracea [Halada 2016]
- 0.952 mM for D-glucose (V546C/T169N, mutant, substrate D-glucose, 2,2'-azinobis(3-ethylbenzthiazoline-6-sulfonic acid)-peroxidase assay); Trametes ochracea [Salaheddin 2009]
- 0.97 mM for beta-D-glucose (oxygen concentration 1.07 mM); Phanerodontia chrysosporium [Artolozaga 1997]
- 0.98 mM for D-glucose (mutant enzyme N593C, with O2 as electron acceptor, at pH 6.5 and 30°C); Trametes ochracea [Brugger 2014]
- 0.983 mM for D-galactose (V546P/T169G, mutant, substrate D-galactose, 2,2'-azinobis(3-ethylbenzthiazoline-6-sulfonic acid)-peroxidase assay); Trametes ochracea [Salaheddin 2009]
- 0.984 mM for D-glucose (V546G/T169G, mutant, substrate D-glucose, 2,2'-azinobis(3-ethylbenzthiazoline-6-sulfonic acid)-peroxidase assay); Trametes ochracea [Salaheddin 2009]
- 0.987 mM for D-glucose (mutant enzyme H450G, in 50 mM phosphate buffer (pH 6.5) at 60°C); Trametes ochracea [Spadiut 2010b]
- 0.987 mM for D-glucose (mutant enzyme H450G, pH and temperature not specified in the publication); Trametes ochracea [Tan 2014]
- 0.99 mM for D-glucose (His-tagged recombinant wild type enzyme, in 50 mM phosphate buffer (pH 6.5) at 60°C); Trametes ochracea [Spadiut 2010b]
- 0.99 mM for O2 (mutant enzyme T169S, using D-glucose as cosubstrate ,in 50 mM sodium phosphate (pH 7.0), at 4°C); Trametes ochracea [Pitsawong 2010]
- 1 mM for alpha-D-glucose; Trametes versicolor [Taguchi 1985]
- 1 mM for D-glucose; Lenzites styracinus [Machida 1984]
- 1.03 mM for D-glucose; Phanerodontia chrysosporium [Volc 1988, Eriksson 1986]
- 1.06 mM for ferricenium hexafluorophosphate (V546C/E542K mutant, substrate ferricenium hexafluorophosphate (constant D-glucose concentration, 100 mM), activity determined spectrophotometrically at 420 nm by measuring formation of H2O2 with a horse-radish peroxidase-coupled assay using 2,2'-azinobis(3-ethylbenzthiazolinesulfonic acid) as the chromogen, 30°C, pH 6.5); Trametes ochracea [Spadiut 2009c]
- 1.09 mM for D-glucose (oxygen concentration 1.07 mM); Phanerodontia chrysosporium [Artolozaga 1997]
- 1.1 mM for D-glucose; Phlebiopsis gigantea [Danneel 1993, Bannwarth 2006]
- 1.1 mM for D-glucose (pH 7.3, 22°C, wild-type enzyme); Phlebiopsis gigantea [Bastian 2005]
- 1.1 mM for D-glucose (with O2 as electron acceptor, at pH 6.5 and 37°C); Pseudarthrobacter siccitolerans [Mendesa 2016]
- 1.12 mM for ferricenium hexafluorophosphate (pH 8.0, 30°C, recombinant enzyme); Aspergillus oryzae [Pisanelli 2012]
- 1.13 mM for D-glucose (wild type enzyme, in 50 mM sodium phosphate (pH 7.0), at 4°C); Trametes ochracea [Pitsawong 2010]
- 1.15 mM for D-glucose (T169G/E542K/V546C, mutant, 50°C, substrate D-glucose (O2 saturated), pH 6.5, standard 2,2'-azinobis(3-ethylbenzthiazolinesulfonic acid) assay); Trametes ochracea [Spadiut 2009a]
- 1.18 mM for 1,4-benzoquinone (V546C/T169G/L537W mutant, substrate 1,4-benzoquinone (constant D-galactose concentration, 100 mM), activity determined spectrophotometrically at 420 nm by measuring formation of H2O2 with a horse-radish peroxidase-coupled assay using 2,2'-azinobis(3-ethylbenzthiazolinesulfonic acid) as the chromogen, 30°C, pH 6.5); Trametes ochracea [Spadiut 2009c]
- 1.18 mM for D-glucose (wild-type, mutant, 50°C, substrate D-glucose (O2 saturated), pH 6.5, standard 2,2'-azinobis(3-ethylbenzthiazolinesulfonic acid) assay); Trametes ochracea [Spadiut 2009a]
- 1.2 mM for D-glucose; Phlebiopsis gigantea [Schaefer 1996]
- 1.2 mM for D-glucose (wild-type, pH 6.5, 30°C); Trametes sp. [Li 2018]
- 1.22 mM for O2 (substrate O2 (constant D-glucose concentration, 20 mM), activity determined spectrophotometrically at 420 nm by measuring formation of H2O2 with a horse-radish peroxidase-coupled assay using 2,2'-azinobis(3-ethylbenzthiazolinesulfonic acid) as the chromogen, 30°C, pH 6.5); Phanerodontia chrysosporium [Pisanelli 2009]
- 1.28 mM for D-glucose (pH 7.0, 37°C); Tricholoma matsutake [Takakura 2003]
- 1.32 mM for O2 (mutant enzyme T169N, using D-galactose as cosubstrate,in 50 mM sodium phosphate (pH 7.0), at 25°C); Trametes ochracea [Pitsawong 2010]
- 1.43 mM for D-glucose (at pH 8); Phanerodontia chrysosporium [Artolozaga 1997]
- 1.5 mM for D-glucose (mutant enzyme F454A/Y456A, using O2 as cosubstrate, in 50 mM KH2PO4 buffer (pH 6.5), at 30°C); Trametes ochracea [Spadiut 2010a]
- 1.5 mM for D-glucose (mutant enzyme F454N, using O2 as cosubstrate, in 50 mM KH2PO4 buffer (pH 6.5), at 30°C); Trametes ochracea [Spadiut 2010a]
- 1.5-2 mM for 1,4-benzoquinone (V546C/E542K mutant, substrate 1,4-benzoquinone (constant D-galactose concentration, 100 mM), activity determined spectrophotometrically at 420 nm by measuring formation of H2O2 with a horse-radish peroxidase-coupled assay using 2,2'-azinobis(3-ethylbenzthiazolinesulfonic acid) as the chromogen, 30°C, pH 6.5); Trametes ochracea [Spadiut 2009c]
- 1.5-2 mM for D-glucose (V546C/E542K mutant, substrate D-glucose (constant O2 concentration), activity determined spectrophotometrically at 420 nm by measuring formation of H2O2 with a horse-radish peroxidase-coupled assay using 2,2'-azinobis(3-ethylbenzthiazolinesulfonic acid) as the chromogen, 30°C, pH 6.5); Trametes ochracea [Spadiut 2009c]
- 1.51 mM for D-glucose (E542K with a hexa-histidine tag, 0.1 M ethanolamine buffer at pH 10.5); Trametes ochracea [Tasca 2007]
- 1.53 mM for alpha-D-glucose (oxygen concentration 1.07 mM); Phanerodontia chrysosporium [Artolozaga 1997]
- 1.55 mM for L-arabinose (100 mM ethanolamine buffer, pH 10.5); Trametes ochracea [Tasca 2007]
- 1.59 mM for 2,6-dimethyl-1,4-benzoquinone (substrate 2,6-dimethyl-1,4-benzoquinone (constant D-glucose concentration, 20 mM), activity determined spectrophotometrically at 420 nm by measuring formation of H2O2 with a horse-radish peroxidase-coupled assay using 2,2'-azinobis(3-ethylbenzthiazolinesulfonic acid) as the chromogen, 30°C, pH 6.5); Phanerodontia chrysosporium [Pisanelli 2009]
- 1.6 mM for D-glucose (mutant enzyme T166R, with ferrocenium ion as electron acceptor, at pH 6.5 and 30°C); Trametes ochracea [Brugger 2014]
- 1.66 mM for D-galactose (T169G/E542K/V546C, mutant, 30°C, substrate D-galactose (O2 saturated), pH 6.5, standard 2,2'-azinobis(3-ethylbenzthiazolinesulfonic acid) assay); Trametes ochracea [Spadiut 2009a]
- 1.7 mM for D-glucose; Trametes hirsuta [Machida 1984]
- 1.7 mM for D-glucose (mutant enzyme L547R, with 2,6-dichlorophenolindophenol as electron acceptor, at pH 6.5 and 30°C); Trametes ochracea [Brugger 2014]
- 1.7 mM for D-glucose (mutant enzyme T169S, in 50 mM sodium phosphate (pH 7.0), at 4°C); Trametes ochracea [Pitsawong 2010]
- 1.7 mM for D-glucose (mutant enzyme Y456W, using O2 as cosubstrate, in 50 mM KH2PO4 buffer (pH 6.5), at 30°C); Trametes ochracea [Spadiut 2010a]
- 1.77 mM for D-glucose (pH 6.5, 30°C, recombinant enzyme); Aspergillus nidulans [Pisanelli 2012]
- 1.8 mM for D-glucose; Gloeophyllum sepiarium [Machida 1984]
- 1.8 mM for D-glucose (mutant enzyme F454P, using O2 as cosubstrate, in 50 mM KH2PO4 buffer (pH 6.5), at 30°C); Trametes ochracea [Spadiut 2010a]
- 1.9 mM for D-glucose (O2 concentration constant, pH 7.0, absorbance at 420 nm resulting from the oxidation of diammonium-2,2'-azinobis-(3-ethylbenzthiazolin-6-sulfonic acid) by H2O2); Trametes ochracea [Prongjit 2009]
- 1.9 mM for D-glucose (wild type enzyme, with 2,6-dichlorophenolindophenol as electron acceptor, at pH 6.5 and 30°C); Trametes ochracea [Brugger 2014]
- 10 mM for D-galactose (mutant enzyme F454A/Y456A, using O2 as cosubstrate, in 50 mM KH2PO4 buffer (pH 6.5), at 30°C); Trametes ochracea [Spadiut 2010a]
- 10.32 mM for 2-deoxy-D-galactose (100 mM ethanolamine buffer, pH 10.5); Trametes ochracea [Tasca 2007]
- 10.4 mM for D-galactose (V546C/T169N, mutant, substrate D-galactose, 2,2'-azinobis(3-ethylbenzthiazoline-6-sulfonic acid)-peroxidase assay); Trametes ochracea [Salaheddin 2009]
- 10.7 mM for 1,5-anhydro-D-glucitol (pH 7.0, 37°C); Tricholoma matsutake [Takakura 2003]
- 100 mM for D-glucose (Q448C, mutant, substrate D-glucose, 2,2'-azinobis(3-ethylbenzthiazoline-6-sulfonic acid)-peroxidase assay); Trametes ochracea [Salaheddin 2009]
- 101 mM for D-galactose (with 1,4-benzoquinone as electron acceptor, at pH 6.5 and 37°C); Pseudarthrobacter siccitolerans [Mendesa 2016]
- 103 mM for D-fructose (substrate D-fructose (constant O2 concentration), activity determined spectrophotometrically at 420 nm by measuring formation of H2O2 with a horse-radish peroxidase-coupled assay using 2,2'-azinobis(3-ethylbenzthiazolinesulfonic acid) as the chromogen, 30°C, pH 6.5); Phanerodontia chrysosporium [Pisanelli 2009]
- 108 mM for L-sorbose (oxygen concentration 1.07 mM); Phanerodontia chrysosporium [Artolozaga 1997]
- 11.3 mM for 2-deoxy-D-glucose (pH 7.3, 22°C, wild-type enzyme); Phlebiopsis gigantea [Bastian 2005]
- 11.81 mM for D-galactose (100 mM ethanolamine buffer, pH 10.5); Trametes ochracea [Tasca 2007]
- 11.85 mM for 2-deoxy-D-glucose (100 mM ethanolamine buffer, pH 10.5); Trametes ochracea [Tasca 2007]
- 110 mM for D-mannoheptose; Trametes ochracea [Leitner 2001]
- 12 mM for D-galactose (mutant enzyme H450G/V546C, in 50 mM phosphate buffer (pH 6.5) at 60°C); Trametes ochracea [Spadiut 2010b]
- 12 mM for D-galactose (mutant enzyme H450G/V546C, pH and temperature not specified in the publication); Trametes ochracea [Tan 2014]
- 12.9 mM for D-galactose (T169S, mutant, substrate D-galactose, 2,2'-azinobis(3-ethylbenzthiazoline-6-sulfonic acid)-peroxidase assay); Trametes ochracea [Salaheddin 2009]
- 120 mM for 6-O-alpha-D-galactopyranosyl-beta-D-glucopyranose; Phlebiopsis gigantea [Bannwarth 2006]
- 1260 mM for D-galactose (Q448C, mutant, substrate D-galactose, 2,2'-azinobis(3-ethylbenzthiazoline-6-sulfonic acid)-peroxidase assay); Trametes ochracea [Salaheddin 2009]
- 13 mM for D-galactose (mutant enzyme F454A/S455A/Y456A, using O2 as cosubstrate, in 50 mM KH2PO4 buffer (pH 6.5), at 30°C); Trametes ochracea [Spadiut 2010a]
- 13 mM for D-galactose (mutant enzyme F454P, using O2 as cosubstrate, in 50 mM KH2PO4 buffer (pH 6.5), at 30°C); Trametes ochracea [Spadiut 2010a]
- 13 mM for D-galactose (pH 6.5, 30°C, recombinant enzyme); Aspergillus oryzae [Pisanelli 2012]
- 14 mM for L-arabinose (with 1,4-benzoquinone as electron acceptor, at pH 6.5 and 37°C); Pseudarthrobacter siccitolerans [Mendesa 2016]
- 14.6 mM for D-galactose (wild-type, mutant, 50°C, substrate D-galactose (O2 saturated), pH 6.5, standard 2,2'-azinobis(3-ethylbenzthiazolinesulfonic acid) assay); Trametes ochracea [Spadiut 2009a]
- 14.7 mM for L-sorbose (at 30°C, pH 6.5); Lyophyllum shimeji [Salaheddin 2010]
- 15 mM for D-galactose (wild type enzyme, in 50 mM sodium phosphate (pH 7.0), at 25°C); Trametes ochracea [Pitsawong 2010]
- 1500 mM for D-melibiose (wild type enzyme, using O2 as cosubstrate, in 50 mM KH2PO4 buffer (pH 6.5), at 30°C); Trametes ochracea [Spadiut 2010a]
- 16 mM for D-galactose (mutant enzyme T169N, in 50 mM sodium phosphate (pH 7.0), at 25°C); Trametes ochracea [Pitsawong 2010]
- 16.2 mM for D-galactose (mutant enzyme T169S, in 50 mM sodium phosphate (pH 7.0), at 25°C); Trametes ochracea [Pitsawong 2010]
- 16.5 mM for L-sorbose; Phlebiopsis gigantea [Schaefer 1996]
- 174 mM for D-arabinose (pH 7.0, 37°C); Tricholoma matsutake [Takakura 2003]
- 176 mM for L-sorbose (pH 6.5, 30°C, recombinant enzyme); Aspergillus oryzae [Pisanelli 2012]
- 18.1 mM for D-xylose (pH 6.5, 30°C, recombinant enzyme); Aspergillus oryzae [Pisanelli 2012]
- 18.4 mM for D-xylose (native enzyme, pH 6.5, 25°C); Phanerodontia chrysosporium [Olsson 1991]
- 180 mM for D-ribose (with 1,4-benzoquinone as electron acceptor, at pH 6.5 and 37°C); Pseudarthrobacter siccitolerans [Mendesa 2016]
- 192 mM for D-galactose (pH 6.5, 30°C, recombinant enzyme); Aspergillus nidulans [Pisanelli 2012]
- 192 mM for trehalose (pH 7.0, 37°C); Tricholoma matsutake [Takakura 2003]
- 2-3 mM for D-melibiose (mutant enzyme F454A/S455A/Y456A, using O2 as cosubstrate, in 50 mM KH2PO4 buffer (pH 6.5), at 30°C); Trametes ochracea [Spadiut 2010a]
- 2.1 mM for 2,6-dimethyl-1,4-benzoquinone (pH 6.5, substrate: D-glucose); Trametes ochracea [Leitner 2001]
- 2.1 mM for D-glucose (mutant enzyme F454A/S455A/Y456A, using O2 as cosubstrate, in 50 mM KH2PO4 buffer (pH 6.5), at 30°C); Trametes ochracea [Spadiut 2010a]
- 2.1 mM for D-glucose (mutant enzyme T166R, with 2,6-dichlorophenolindophenol as electron acceptor, at pH 6.5 and 30°C); Trametes ochracea [Brugger 2014]
- 2.1 mM for D-glucose (with 1,4-benzoquinone as electron acceptor, at pH 6.5 and 37°C); Pseudarthrobacter siccitolerans [Mendesa 2016]
- 2.2 mM for D-glucose (V546P, mutant, substrate D-glucose, 2,2'-azinobis(3-ethylbenzthiazoline-6-sulfonic acid)-peroxidase assay); Trametes ochracea [Salaheddin 2009]
- 2.3 mM for D-glucose (wild type enzyme, at pH 6.5, temperature not specified in the publication); Trametes ochracea [Brugger 2016]
- 2.4 mM for D-xylose (pH 7.3, 22°C, mutant enzyme K312E with a C-terminal His6-tag); Phlebiopsis gigantea [Bastian 2005]
- 2.43 mM for D-glucose (mutant enzyme H450G/V546C, in 50 mM phosphate buffer (pH 6.5) at 60°C); Trametes ochracea [Spadiut 2010b]
- 2.43 mM for D-glucose (mutant enzyme H450G/V546C, pH and temperature not specified in the publication); Trametes ochracea [Tan 2014]
- 2.45 mM for D-galactose (mutant enzyme H450G, in 50 mM phosphate buffer (pH 6.5) at 60°C); Trametes ochracea [Spadiut 2010b]
- 2.45 mM for D-galactose (mutant enzyme H450G, pH and temperature not specified in the publication); Trametes ochracea [Tan 2014]
- 2.48 mM for D-galactose (T169G, mutant, substrate D-galactose, 2,2'-azinobis(3-ethylbenzthiazoline-6-sulfonic acid)-peroxidase assay); Trametes ochracea [Salaheddin 2009]
- 2.48 mM for D-galactose (mutant enzyme T169G, pH and temperature not specified in the publication); Trametes ochracea [Tan 2014]
- 2.5 mM for D-glucose (mutant enzyme H450Q, using O2 as cosubstrate, in 50 mM KH2PO4 buffer (pH 6.5), at 30°C); Trametes ochracea [Spadiut 2010a]
- 2.5 mM for D-glucose (mutant enzyme N593C, at pH 6.5, temperature not specified in the publication); Trametes ochracea [Brugger 2016]
- 2.72 mM for D-glucose (recombinant protein, 0.1 M PBS buffer at pH 8); Trametes ochracea [Tasca 2007]

References:
[Volc 1988] Volc, J.; Eriksson, K.E. Pyranose 2-oxidase from Phanerochaete chrysosporium (1988), Methods Enzymol., 161, 316-322.
[Eriksson 1986] Eriksson, K.E.; Pettersson, B.; Volc, J.; Musilik, V. Formation and partial characterization of glucose-2-oxidase, a H2O2 producing enzyme in Phanerochaete chrysosporium (1986), Appl. Microbiol. Biotechnol., 23, 257-262.
[Taguchi 1985] Taguchi, T.; Ohwaki, K.; Okuda, J. Glucose 2-oxidase (Coriolus versicolor) and its application to D-glucose colorimetry (1985), J. Appl. Biochem., 7, 289-295.
[Machida 1984] Machida, Y.; Nakanishi, T. Purification and properties of pyranose oxidase from Coriolus versicolor (1984), Agric. Biol. Chem., 48, 2463-2470.
[Danneel 1993] Danneel, H.J.; Rossner, E.; Zeeck, A.; Giffhorn, F. Purification and characterization of a pyranose oxidase from the basidiomycete Peniophora gigantea and chemical analyses of its reaction products (1993), Eur. J. Biochem., 214, 795-802.
[Artolozaga 1997] Artolozaga, M.J.; Kubatova, E.; Volc, J.; Kalisz, H.M. Pyranose 2-oxidase from Phanerochaete chrysosporium - further biochemical characterization (1997), Appl. Microbiol. Biotechnol., 47, 508-514.
[Schaefer 1996] Schaefer, A.; Bieg, S.; Huwig, A.; Kohring, G.W.; Giffhorn, F. Purification by immunoaffinity chromatography, characterization, and structural analysis of a thermostable pyranose oxidase from the white rot fungus Phlebiopsis gigantea (1996), Appl. Environ. Microbiol., 62, 2586-2592.
[Leitner 2001] Leitner, C.; Volc, J.; Haltrich, D. Purification and characterization of pyranose oxidase from the white rot fungus Trametes multicolor (2001), Appl. Environ. Microbiol., 67, 3636-3644.
[Bastian 2005] Bastian, S.; Rekowski, M.J.; Witte, K.; Heckmann-Pohl, D.M.; Giffhorn, F. Engineering of pyranose 2-oxidase from Peniophora gigantea towards improved thermostability and catalytic efficiency (2005), Appl. Microbiol. Biotechnol., 67, 654-663.
[Takakura 2003] Takakura, Y.; Kuwata, S. Purification, characterization, and molecular cloning of a pyranose oxidase from the fruit body of the basidiomycete,Tricholoma matsutake (2003), Biosci. Biotechnol. Biochem., 67, 2598-2607.
[Hallberg 2004] Hallberg, B.M.; Leitner, C.; Haltrich, D.; Divne, C. Crystal structure of the 270 kDa homotetrameric lignin-degrading enzyme pyranose 2-oxidase (2004), J. Mol. Biol., 341, 781-796.
[Bannwarth 2006] Bannwarth, M.; Heckmann-Pohl, D.; Bastian, S.; Giffhorn, F.; Schulz, G.E. Reaction geometry and thermostable variant of pyranose 2-oxidase from the white-rot fungus Peniophora sp (2006), Biochemistry, 45, 6587-6595.
[Tasca 2007] Tasca, F.; Timur, S.; Ludwig, R.; Haltrich, D.; Volc, J.; Antiochia, R.; Gorton, L. Amperometric biosensors for detection of sugars based on the electrical wiring of different pyranose oxidases and pyranose dehydrogenases with osmium redox polymer on graphite electrodes (2007), Electroanalysis, 19, 294-302.
[Sukyai 2008] Sukyai, P.; Rezic, T.; Lorenz, C.; Mueangtoom, K.; Lorenz, W.; Haltrich, D.; Ludwig, R. Comparing soluble and co-immobilized catalysts for 2-ketoaldose production by pyranose 2-oxidase and auxiliary enzymes (2008), J. Biotechnol., 135, 281-290.
[Rungsrisuriyachai 2009] Rungsrisuriyachai, K.; Gadda, G. A pH switch affects the steady-state kinetic mechanism of pyranose 2-oxidase from Trametes ochracea (2009), Arch. Biochem. Biophys., 483, 10-15.
[Prongjit 2009] Prongjit, M.; Sucharitakul, J.; Wongnate, T.; Haltrich, D.; Chaiyen, P. Kinetic mechanism of pyranose 2-oxidase from trametes multicolor (2009), Biochemistry, 48, 4170-4180.
[Spadiut 2009a] Spadiut, O.; Radakovits, K.; Pisanelli, I.; Salaheddin, C.; Yamabhai, M.; Tan, T.C.; Divne, C.; Haltrich, D. A thermostable triple mutant of pyranose 2-oxidase from Trametes multicolor with improved properties for biotechnological applications (2009), Biotechnol. J., 4, 525-534.
[Salaheddin 2009] Salaheddin, C.; Spadiut, O.; Ludwig, R.; Tan, T.C.; Divne, C.; Haltrich, D.; Peterbauer, C. Probing active-site residues of pyranose 2-oxidase from Trametes multicolor by semi-rational protein design (2009), Biotechnol. J., 4, 535-543.
[Spadiut 2009b] Spadiut, O.; Leitner, C.; Salaheddin, C.; Varga, B.; Vertessy, B.G.; Tan, T.C.; Divne, C.; Haltrich, D. Improving thermostability and catalytic activity of pyranose 2-oxidase from Trametes multicolor by rational and semi-rational design (2009), FEBS J., 276, 776-792.
[Spadiut 2009c] Spadiut, O.; Pisanelli, I.; Maischberger, T.; Peterbauer, C.; Gorton, L.; Chaiyen, P.; Haltrich, D. Engineering of pyranose 2-oxidase: improvement for biofuel cell and food applications through semi-rational protein design (2009), J. Biotechnol., 139, 250-257.
[Pisanelli 2009] Pisanelli, I.; Kujawa, M.; Spadiut, O.; Kittl, R.; Halada, P.; Volc, J.; Mozuch, M.D.; Kersten, P.; Haltrich, D.; Peterbauer, C. Pyranose 2-oxidase from Phanerochaete chrysosporium--expression in E. coli and biochemical characterization (2009), J. Biotechnol., 142, 97-106.
[Spadiut 2010a] Spadiut, O.; Tan, T.C.; Pisanelli, I.; Haltrich, D.; Divne, C. Importance of the gating segment in the substrate-recognition loop of pyranose 2-oxidase (2010), FEBS J., 277, 2892-2909.
[Spadiut 2010b] Spadiut, O.; Nguyen, T.T.; Haltrich, D. Thermostable variants of pyranose 2-oxidase showing altered substrate selectivity for glucose and galactose (2010), J. Agric. Food Chem., 58, 3465-3471.
[Pitsawong 2010] Pitsawong, W.; Sucharitakul, J.; Prongjit, M.; Tan, T.C.; Spadiut, O.; Haltrich, D.; Divne, C.; Chaiyen, P. A conserved active-site threonine is important for both sugar and flavin oxidations of pyranose 2-oxidase (2010), J. Biol. Chem., 285, 9697-9705.
[Salaheddin 2010] Salaheddin, C.; Takakura, Y.; Tsunashima, M.; Stranzinger, B.; Spadiut, O.; Yamabhai, M.; Peterbauer, C.K.; Haltrich, D. Characterisation of recombinant pyranose oxidase from the cultivated mycorrhizal basidiomycete Lyophyllum shimeji (hon-shimeji) (2010), Microb. Cell Fact., 9, 57.
[Pisanelli 2012] Pisanelli, I.; Wuehrer, P.; Reyes-Dominguez, Y.; Spadiut, O.; Haltrich, D.; Peterbauer, C. Heterologous expression and biochemical characterization of novel pyranose 2-oxidases from the ascomycetes Aspergillus nidulans and Aspergillus oryzae (2012), Appl. Microbiol. Biotechnol., 93, 1157-1166.
[Decamps 2012] Decamps, K.; Joye, I.; Haltrich, D.; Nicolas, J.; Courtin, C.; Delcour, J. Biochemical characteristics of Trametes multicolor pyranose oxidase and Aspergillus niger glucose oxidase and implications for their functionality in wheat flour dough (2012), Food Chem., 131, 1485-1492.
[Brugger 2016] Brugger, D.; Suetzl, L.; Zahma, K.; Haltrich, D.; Peterbauer, C.K.; Stoica, L. Electrochemical characterization of the pyranose 2-oxidase variant N593C shows a complete loss of the oxidase function with full preservation of substrate (dehydrogenase) activity (2016), Phys. Chem. Chem. Phys., 18, 32072-32077.
[Halada 2016] Halada, P.; Brugger, D.; Volc, J.; Peterbauer, C.K.; Leitner, C.; Haltrich, D. Oxidation of Phe454 in the gating segment inactivates Trametes multicolor pyranose oxidase during substrate turnover (2016), PLoS ONE, 11, e0148108.
[Brugger 2014] Brugger, D.; Krondorfer, I.; Shelswell, C.; Huber-Dittes, B.; Haltrich, D.; Peterbauer, C.K. Engineering pyranose 2-oxidase for modified oxygen reactivity (2014), PLoS ONE, 9, e109242.
[Tan 2014] Tan, T.C.; Spadiut, O.; Gandini, R.; Haltrich, D.; Divne, C. Structural basis for binding of fluorinated glucose and galactose to Trametes multicolor pyranose 2-oxidase variants with improved galactose conversion (2014), PLoS ONE, 9, e86736.
[Ai 2014] Ai, M.; Wang, F.; Zhang, Y.; Huang, F. Purification of pyranose oxidase from the white rot fungus Irpex lacteus and its cooperation with laccase in lignin degradation (2014), Process Biochem., 49, 2191-2198.
[Mendesa 2016] Mendesa, S.; Banhaa, C.; Madeiraa, J.; Santosa, M.; Mirandaa, V.; Manzanerab, M.; Venturaa, M.R.; van Berkel,W.J.H.; Martinsa, L.O. Characterization of a bacterial pyranose 2-oxidase from Arthrobactersiccitolerans (2016), J. Mol. Catal. B, 133, s34-S43.
[Olsson 1991] Olsson, L.; Mandenius, C.F.; Kubatova, E.; Volc, J. Immobilization of pyranose oxidase (Phanerochaete chrysosporium) characterization of the enzymic properties (1991), Enzyme Microb. Technol., 13, 755-759 .
[Li 2018] Li, M.; Deng, H.; Ma, R.; Luo, H.; Yao, B.; Su, X. Biochemical and mutational analyses of a Trametes pyranose oxidase and comparison of its mutants in breadmaking (2018), AMB Express, 8, 38 .